MNXR119292: reaction in the MetaNetX namespace

Reaction: a reduced two electron carrier (MNXM36) + plastoquinone-9 (MNXM732531) = plastoquinol-9 (MNXM6387) + Acceptor (MNXM8975)
Not balanced or not checked.
Compounds:
- a reduced two electron carrier (MNXM36; metacycM:Donor-H2), H4*, charge 0, SMILES [H][*]([H])([H])[H]
- plastoquinone-9 (MNXM732531; chebi:28377), C53H80O2, charge 0, SMILES CC(C)=CCC/C(C)=C/CC/C(C)=C/CC/C(C)=C/CC/C(C)=C/CC/C(C)=C/CC/C(C)=C/CC/C(C)=C/CC/C(C)=C/CC1=CC(=O)C(C)=C(C)C1=O
- plastoquinol-9 (MNXM6387; chebi:28026), C53H82O2, charge 0, SMILES CC(C)=CCC/C(C)=C/CC/C(C)=C/CC/C(C)=C/CC/C(C)=C/CC/C(C)=C/CC/C(C)=C/CC/C(C)=C/CC/C(C)=C/CC1=C(O)C(C)=C(C)C(O)=C1
- Acceptor (MNXM8975; keggC:C00028)

The same reaction in each source database:
- MetaCyc RXN-15337: plastoquinol-9 + an oxidized electron carrier = plastoquinone-9 + a reduced two electron carrier
- ModelSEED rxn47529: Plastoquinol-9 + Acceptor = Plastoquinone A + Donor-H2
